enabled by CVM1 Scer
GO-CAM causal activity model. Organism: Saccharomyces cerevisiae S288C.

Activities:
1. activity of CVM1 [GO_REF:0000015]
   occurs in: vacuole-mitochondrion membrane contact site [PMID 35766971]
   part of: sphingolipid metabolic process [PMID 35766971]
2. activity of CVM1 [GO_REF:0000015]
   occurs in: nucleus-vacuole junction [PMID 35766971]
   part of: sphingolipid metabolic process [PMID 35766971]
3. activity of CVM1 [GO_REF:0000015]
   occurs in: peroxisomal membrane [PMID 35766971]
   part of: sphingolipid metabolic process [PMID 35766971]

Gene products: CVM1